Relations of Homo sapiens TAPT1-AS1 in Comparative Toxicogenomics Database, through Pathway Commons
This database curates links between chemicals and genes. Its gene-to-gene pairs are inferred by rule, often only because both genes are linked to the same chemical, so the cited papers may not show a direct effect.

TAPT1-AS1 has its expression controlled by NOG [PMID 27188386].
TAPT1-AS1 is affected by 17beta-estradiol [PMID 31614463]; BKM120 [PMID 36139627]; N,N-diethyl-m-toluamide [PMID 28991164]; aflatoxin B1 [PMID 27153756]; atrazine [PMID 22378314]; dorsomorphin [PMID 27188386]; fipronil [PMID 28991164]; lead diacetate [PMID 22839698]; lead(0) [PMID 37386098]; mercury dibromide [PMID 26272509, 27188386]; methylmercury chloride [PMID 28001369]; nickel atom [PMID 25583101]; phenylmercury acetate [PMID 26272509, 27188386]; propofol [PMID 35238236]; sotorasib [PMID 36139627]; trametinib [PMID 36139627]; valproic acid [PMID 27188386, 29154799]; zinc protoporphyrin [PMID 22839698].